neuronal calcium sensor
KEGG ortholog K19932
Symbol: NCS1

## Functional classification
  KEGG Orthology (KO) > Brite Hierarchies > Protein families: genetic information processing > Membrane trafficking
  KEGG Orthology (KO) > Brite Hierarchies > Protein families: signaling and cellular processes > Domain-containing proteins not elsewhere classified
  Membrane trafficking > Exocytosis > Calcium ion-dependent exocytosis > Others
  Domain-containing proteins not elsewhere classified > EF-hand domain-containing proteins > Calcium binding proteins

## Genes in model organisms
  Homo sapiens (human): NCS1
  Mus musculus (house mouse): Ncs1
  Drosophila melanogaster (fruit fly): Frq1, Frq2, CG7646
  Caenorhabditis elegans (nematode): ncs-1, ncs-2, ncs-3
  Saccharomyces cerevisiae (budding yeast): FRQ1
  Rattus norvegicus (rat): Ncs1
  Danio rerio (zebrafish): ncs1a, ncs1b
  Schizosaccharomyces pombe (fission yeast): ncs1

## References
  Zheng Q et al. Neuronal calcium sensor-1 facilitates neuronal exocytosis through phosphatidylinositol 4-kinase. J Neurochem 92:442-51 (2005) doi:10.1111/j.1471-4159.2004.02897.x
